Organism: Homo sapiens
Source: PhosphoSitePlus regulatory sites

Modified sites with a known effect (25):
- S18 phosphorylation: RRLLFACsPPPASQP | function: protein degradation; protein stabilization; ubiquitination | process: cell cycle regulation; apoptosis, inhibited | protein binding: CDK1 (induced) | PMID 12411508; 34363019
- S40 phosphorylation: ASAAGGLsPVTNLTV | function: protein degradation | process: cell cycle regulation | PMID 28192398
- Y59 phosphorylation: LQGLGSDyEQPLEVK | function: molecular association, regulation | protein binding: PKM (induced) | PMID 27485204
- S76 phosphorylation: SNLQRMGsSESTDSG | function: protein degradation; molecular association, regulation; ubiquitination; phosphorylation | process: cell cycle regulation | protein binding: BTRC (induced) | PMID 12110582; 12759351; 14681206; 14752276; 15798217; 18167338; 19734889; 20348946; 22179839
- S79 phosphorylation: QRMGSSEsTDSGFCL | function: protein degradation; molecular association, regulation; ubiquitination; phosphorylation | protein binding: BTRC (induced) | note: S76, S79, and S82 phosphorylation affect binding to BTRC; S79 phosphorylation by CK1-A primes for S82 phosphorylation by CK1-A;  S79 phosphorylation is dependent on S76. | PMID 14681206; 19734889; 20348946
- T80 phosphorylation: RMGSSEStDSGFCLD | function: protein degradation; molecular association, regulation; ubiquitination; phosphorylation | protein binding: GSK3B (induced) | PMID 18167338
- S82 phosphorylation: GSSESTDsGFCLDSP | function: protein degradation; molecular association, regulation; ubiquitination; phosphorylation | process: cell cycle regulation | protein binding: BTRC (induced); FBW1B (induced) | PMID 14603323; 14681206; 14752276; 15798217; 19734889; 20348946
- S88 phosphorylation: DSGFCLDsPGPLDSK | domain M-inducer_phosp | function: protein degradation; molecular association, regulation; ubiquitination; phosphorylation | process: cell cycle regulation; apoptosis, inhibited | protein binding: BTRC (induced); FBW1B (induced) | PMID 14603323; 15798217; 19734889; 28192398; 34156324; 34363019
- S107 phosphorylation: NPMRRIHsLPQKLLG | domain M-inducer_phosp | function: protein degradation; ubiquitination | process: cell cycle regulation; apoptosis, inhibited | PMID 34363019
- S116 phosphorylation: PQKLLGCsPALKRSH | domain M-inducer_phosp | function: protein stabilization | process: cell cycle regulation | protein binding: CDK1 (induced) | PMID 12411508
- S124 phosphorylation: PALKRSHsDSLDHDI | domain M-inducer_phosp | function: protein degradation | PMID 11298456; 12676583
- K150 ubiquitylation: NEAFEFKkPVRPVSR | domain M-inducer_phosp | function: intracellular localization | PMID 36539837
- K150 acetylation: NEAFEFKkPVRPVSR | domain M-inducer_phosp | function: protein stabilization | process: cell cycle regulation | PMID 27462461
- S156 phosphorylation: KKPVRPVsRGCLHSH | domain M-inducer_phosp | function: protein degradation; ubiquitination | process: cell cycle regulation; apoptosis, inhibited | PMID 34363019
- K169 ubiquitylation: SHGLQEGkDLFTQRQ | domain M-inducer_phosp | function: intracellular localization | PMID 36539837
- S178 phosphorylation: LFTQRQNsAPARMLS | domain M-inducer_phosp | function: activity, induced; protein degradation; molecular association, regulation; intracellular localization | process: apoptosis, inhibited | protein binding: 14-3-3 beta (induced); 14-3-3 epsilon (induced) | PMID 12676583; 14559997; 32934772; 36539837
- S185 phosphorylation: SAPARMLsSNERDSS | domain M-inducer_phosp | function: protein degradation; ubiquitination | process: cell cycle regulation; apoptosis, inhibited | PMID 34363019
- S279 phosphorylation: VLKRPERsQEESPPG | domain M-inducer_phosp | function: protein degradation | PMID 12676583
- S283 phosphorylation: PERSQEEsPPGSTKR | domain M-inducer_phosp | function: protein degradation; ubiquitination; enzymatic activity, induced | process: cell cycle regulation; apoptosis, inhibited | PMID 27580187; 34363019
- S293 phosphorylation: GSTKRRKsMSGASPK | domain M-inducer_phosp | function: protein degradation | PMID 12676583
- S320 phosphorylation: HQSLSLAsSPKGTIE | domain M-inducer_phosp | function: protein degradation; ubiquitination | process: cell cycle regulation; apoptosis, inhibited | PMID 34363019
- S321 phosphorylation: QSLSLASsPKGTIEN | domain M-inducer_phosp | function: protein degradation; ubiquitination | process: cell cycle regulation; apoptosis, inhibited | PMID 34363019
- T507 phosphorylation: KFRTKSRtWAGEKSK | function: molecular association, regulation; enzymatic activity, inhibited; activity, inhibited | process: apoptosis, altered; apoptosis, inhibited | protein binding: 14-3-3 beta (induced); CCNA1 (disrupted); 14-3-3 epsilon (induced); CDK2 (disrupted); CDK1 (disrupted); CCNB1 (disrupted) | PMID 14559997; 20368335; 32934772
- S513 phosphorylation: RTWAGEKsKREMYSR | function: protein degradation | process: cell cycle regulation | note: proteasome mediated degradation | PMID 21376736
- S519 phosphorylation: KSKREMYsRLKKL__ | function: protein degradation | process: cell cycle regulation | note: proteasome mediated degradation | PMID 21376736

Protein: CDC25A (cell division cycle 25A)
Protein type: EC 3.1.3.48; Motility/polarity/chemotaxis; PHOSPHATASE; Protein phosphatase, dual-specificity
UniProt: P30304
